Tacstd2 (MGI:MGI:1861606)
Organism: Mus musculus
Type: Gene Ontology causal activity model

Annotated activities:
- Tacstd2 acts causally upstream of or within positive regulation of stem cell differentiation [direct assay: PMID 23070813]
Other statements:
- Tacstd2 (located in extracellular region) [direct assay: PMID 23070813]
- Tacstd2 (located in membrane) [direct assay: PMID 23070813]
- Tacstd2 (located in nucleus) [direct assay: PMID 23070813]
- Tacstd2 (located in plasma membrane) [direct assay: PMID 9462726]